Automatic matches of the figure's words to Homo sapiens gene names (unchecked): MMP13, COCH, INHA

Caption: Mycolic acid biosynthesis and recycling.Intermediate chain-length fatty acids and mycolic acids can be recycled through the β-oxidation pathway and trehalose taken up and used directly in the synthesis of TMM/TDM (trehalose monomycolate/dimycolate). The synthesis of mycolic acids has been described in a detailed review [].
Paper: Synthesis and recycling of the mycobacterial cell envelope. Katherine A Abrahams, et al. Curr Opin Microbiol. 2021 Apr;60:58-65. PMC8035080, F4
Pathway figure: Mycolic acid biosynthesis and recycling.
